Type: peptide

Targets:
V1A receptor [AVPR1A] (antagonist; pKi 9.1; human; PMID 9322919)
V1B receptor [AVPR1B] (antagonist; pKi 8.0; human; PMID 9322919)
V2 receptor [AVPR2] (antagonist; pKi 6.5; human; PMID 9322919)

Ligand: [Phaa1,D-Tyr(Me)2,Arg6,Tyr-NH29]AVP